EC 3.4.24.26: pseudolysin (BRENDA) (part 2 of 3)
Reaction: Hydrolysis of proteins including elastin, collagen types III and IV, fibronectin and immunoglobulin A, generally with bulky hydrophobic group at P1'. Insulin B chain cleavage pattern identical to that of thermolysin, but specificity differs in other respects

Heck, L.W.; Alarcon, P.G.; Kulhavy, R.M.; Morihara, K.; Russell, M.W.; Mestecky, J.F. Degradation of IgA proteins by Pseudomonas aeruginosa elastase (1990), J. Immunol., 144, 2253-2257.
Organisms: Pseudomonas aeruginosa, Pseudomonas aeruginosa IFO 3455
Substrates and products: azocasein + H2O -> ? (37°C) [Pseudomonas aeruginosa, Pseudomonas aeruginosa IFO 3455]; colostral S-IgA + H2O -> ? (37°C) [Pseudomonas aeruginosa, Pseudomonas aeruginosa IFO 3455]; Elastin + H2O -> ? (37°C) [Pseudomonas aeruginosa, Pseudomonas aeruginosa IFO 3455]; myeloma IgA1-kappa + H2O -> ? (predominantly monomeric, 37°C) [Pseudomonas aeruginosa, Pseudomonas aeruginosa IFO 3455]; myeloma IgA1-kappa + H2O -> ? (predominantly polymeric, 37°C) [Pseudomonas aeruginosa, Pseudomonas aeruginosa IFO 3455]; myeloma IgA2-lamda of A2m(2) allotype + H2O -> ? (predominantly polymeric, 37°C) [Pseudomonas aeruginosa]
Inhibitors (-): EDTA [Pseudomonas aeruginosa]
Subunits: x * 33000, SDS-PAGE [Pseudomonas aeruginosa]
Molecular weight: 33000 Da (x * 33000, SDS-PAGE) [Pseudomonas aeruginosa]
Purification: to homogeneity [Pseudomonas aeruginosa]
Names used: Pseudomonas aeruginosa elastase [Pseudomonas aeruginosa]

Azghani, A.O.; Bedinghaus, T.; Klein, R. Detection of elastase from Pseudomonas aeruginosa in sputum and its potential role in epithelial cell permeability (2000), Lung, 178, 181-189.
Organisms: Pseudomonas aeruginosa
Protein: lasB (P14756)
Substrates and products: elastin-fluorescein -> ? (37°C)
Inhibitors (-): anti elastase monoclonal antibody (reduces PE activity significantly)
Localisation: in the sputum of patients infected with Pseudomonas aeruginosa
Names used: PE; Pseudomonas aeruginosa elastase

McKay, D.B.; Thayer, M.M.; Flaherty, K.M.; Pley, H.; Benvegnu, D. Crystallographic structures of the elastase of Pseudomonas aeruginosa (1992), Matrix Suppl., 1, 112-115.
Organisms: Pseudomonas aeruginosa
Protein: lasB (P14756)
Metals and ions: Zinc (essential in the active site)
Inhibitors (-): ClCH2CO-HOLeu-Ala-Gly-NH2 (non-competitive); phosphoramidon; S-homoPhe [N-alpha-alpha]Phe-IsoAsn (L-155542, competitive)
Ki: 0.00003 mM for S-homoPhe [N-alpha-alpha]Phe-IsoAsn
Crystal structure: in the presence of inhibitors S-homoPhe [N-alpha-alpha]Phe-IsoAsn, phosphoramidon, and ClCH2CO-HOLeu-Ala-Gly-NH2
Names used: elastase

Braun, P.; Bitter, W.; Tommassen, J. Activation of Pseudomonas aeruginosa elastase in Pseudomonas putida by triggering dissociation of the propeptide-enzyme complex (2000), Microbiology, 146, 2565-2572.
Organisms: Pseudomonas aeruginosa
Protein: lasB (P14756)
Inhibitors (-): elastase propeptide
Localisation: extracellular
Cloning: expression in Pseudomonas putida, no activity
Names used: Pseudomonas aeruginosa elastase

Braun, P.; Tommassen, J.; Filloux, A. Role of the propeptide in folding and secretion of elastase of Pseudomonas aeruginosa (1996), Mol. Microbiol., 19, 297-306.
Organisms: Pseudomonas aeruginosa
Protein: lasB (P14756)
Localisation: cytoplasmic membrane; extracellular
Subunits: x * 36000, SDS-PAGE, mature elastase; x * 52000, SDS-PAGE, pro-elastase, enzymatically inactive
Molecular weight: 36000 Da (x * 36000, SDS-PAGE, mature elastase); 52000 Da (x * 52000, SDS-PAGE, pro-elastase, enzymatically inactive)
Cloning: expression in Escherichia coli
Names used: elastase

Galloway, D.R. Pseudomonas aeruginosa elastase and elastolysis revisited: recent developments (1991), Mol. Microbiol., 5, 2315-2321.
Organisms: Pseudomonas aeruginosa, Pseudomonas aeruginosa PAO-E64
Protein: lasB (P14756) (lasB (P14756): exhibits greatly reduced amounts of elastolytic activity) [Pseudomonas aeruginosa]; lasB (P14756) (exhibits greatly reduced amounts of elastolytic activity) [Pseudomonas aeruginosa PAO-E64]
Substrates and products: carbobenzoxy-Gly-Leu-NH2 + H2O -> ? [Pseudomonas aeruginosa]; carbobenzoxy-Gly-Phe-NH2 + H2O -> ? [Pseudomonas aeruginosa]; carbobenzoxy-Gly-Tyr-NH2 + H2O -> ? [Pseudomonas aeruginosa]; casein + H2O -> ? [Pseudomonas aeruginosa, Pseudomonas aeruginosa PAO-E64]; Elastin + H2O -> ? [Pseudomonas aeruginosa, Pseudomonas aeruginosa PAO-E64]; Fibrin + H2O -> ? [Pseudomonas aeruginosa, Pseudomonas aeruginosa PAO-E64]; human alpha-1 proteinase inhibitor + H2O -> ? [Pseudomonas aeruginosa]; human collagen + H2O -> ? [Pseudomonas aeruginosa]; human gamma-interferon + H2O -> fragments of human gamma-interferon [Pseudomonas aeruginosa]; immunoglobulin A + H2O -> ? [Pseudomonas aeruginosa, Pseudomonas aeruginosa PAO-E64]; immunoglobulin G + H2O -> ? [Pseudomonas aeruginosa]; Laminin + H2O -> ? [Pseudomonas aeruginosa, Pseudomonas aeruginosa PAO-E64]; secretory immunoglobulin A + H2O -> ? [Pseudomonas aeruginosa]
Metals and ions: Zinc (located at the active site) [Pseudomonas aeruginosa]
Inhibitors (-): ammonium chloride (extracellular elastase activity decreases if cells are cultured in the presence of ammonium chloride) [Pseudomonas aeruginosa]; D-glucose (extracellular elastase activity decreases if cells are cultured in the presence of glucose) [Pseudomonas aeruginosa]; EDTA [Pseudomonas aeruginosa]; extracellular elastase activity decreases if cells are cultured in the presence of sub-inhibitory concentrations of certain antibiotics [Pseudomonas aeruginosa]; o-phenanthroline [Pseudomonas aeruginosa]; phosphoramidon [Pseudomonas aeruginosa]
Localisation: cytoplasm (synthesis of the precursor preproelastase) [Pseudomonas aeruginosa]; extracellular [Pseudomonas aeruginosa]; extracellular (mature elastase) [Pseudomonas aeruginosa]; periplasm (proelastase I and II) [Pseudomonas aeruginosa]
Subunits: x * 33000, SDS-PAGE [Pseudomonas aeruginosa]
Molecular weight: 33000 Da (SDS-PAGE) [Pseudomonas aeruginosa]; 33500 Da (proelastase II, SDS-PAGE) [Pseudomonas aeruginosa]; 50000 Da (proelastase I, SDS-PAGE) [Pseudomonas aeruginosa]; 53600 Da (preproelastase (precursor),SDS-PAGE) [Pseudomonas aeruginosa]
Temperature range: 32 °C (the enzyme is less active at temperatures above 32°C) [Pseudomonas aeruginosa]
Cloning: expression in Escherichia coli [Pseudomonas aeruginosa]
Names used: Pseudomonas aeruginosa elastase [Pseudomonas aeruginosa]; Pseudomonas elastase [Pseudomonas aeruginosa]

Barbey-Morel, C.; Perlmutter, D.H. Effect of pseudomonas elastase on human mononuclear phagocyte alpha 1-antitrypsin expression (1991), Pediatr. Res., 29, 133-140.
Organisms: Pseudomonas aeruginosa
Protein: lasB (P14756)
Substrates and products: monocyte-derived alpha1-antitrypsin + H2O -> ? (37°C; product: 51-kD polypeptide)
Names used: Pseudomonas elastase

Matheson, N.R.; Potempa, J.; Travis, J. Interaction of a novel form of Pseudomonas aeruginosa alkaline protease (aeruginolysin) with interleukin-6 and interleukin-8 (2006), Biol. Chem., 387, 911-915.
Organisms: Pseudomonas aeruginosa
Substrates and products: interleukin-6 + H2O -> ? (complete digestion); interleukin-8 + H2O -> ? (rapid processing to a 72 amino acid form, further degradation is slow)
Names used: aeruginolysin

Gupta, A.; Roy, I.; Khare, S.K.; Gupta, M.N. Purification and characterization of a solvent stable protease from Pseudomonas aeruginosa PseA (2005), J. Chromatogr. A, 1069, 155-161.
Organisms: Pseudomonas aeruginosa
Substrates and products: casein + H2O -> ?
Inhibitors (-): 1,10-phenanthroline (5 mM, 0% residual activity); 1,4-dithiothreitol (5 mM, 0% residual activity); Ca2+ (5 mM, 54% residual activity); cetyltrimethylammonium bromide (0.1%, 53% residual activity); Cu2+ (5 mM, 21% residual activity); EDTA (5 mM, 25% residual activity); Mg2+ (5 mM, 56% residual activity); Mn2+ (5 mM, 40% residual activity); Ni2+ (5 mM, 12% residual activity); sodium dodecylsulfate (0.1%, 61% residual activity); Zn2+ (5 mM, 63% residual activity)
KM: for casein (Km-value is 2.7 mg/ml)
Specific activity: 99610 µmol/min/mg (60°C, pH 8.0)
Localisation: extracellular
Subunits: x * 35000, SDS-PAGE
Molecular weight: 35000 Da (x * 35000, SDS-PAGE)
pH optimum: 8
Temperature optimum: 60 °C
pH stability: 6-9
Thermal stability: 60 °C (30 min, no loss of activity); 65 °C (10 min, 33% loss of activity); 70 °C (10 min, 80% loss of activity)
Organic solvents: benzene (25% v/v, 30°C, stable for at least 72 h); cyclohexane (25% v/v, 30°C, stable for at least 72 h); hexane (25% v/v, 30°C, stable for at least 72 h); toluene (25% v/v, 30°C, stable for at least 72 h)

Adekoya, O.A.; Willassen, N.P.; Sylte, I. Molecular insight into pseudolysin inhibition using the MM-PBSA and LIE methods (2006), J. Struct. Biol., 153, 129-144.
Organisms: Pseudomonas aeruginosa
Inhibitors (-): Streptomyces metalloproteinase inhibitor (i.e. SMPI, molecular dynamics study of enzyme-inhibitor complex. Inhibitor interacts with pseudolysin via the rigid active side loop and several contact sites outside this loop)

Elston, C.; Wallach, J.; Saulnier, J. New continuous and specific fluorometric assays for Pseudomonas aeruginosa elastase and LasA protease (2007), Anal. Biochem., 368, 87-94.
Organisms: Pseudomonas aeruginosa
Protein: strain PA01
Substrates and products: dabsyl-Ala-Ala-Phe-Ala-EDANS + H2O -> ?; no activity with dabsyl-Leu-Gly-Gly-Gly-Ala-edans
KM: 0.065 mM for dabsyl-Ala-Ala-Phe-Ala-EDANS
kcat: 618 s-1 for dabsyl-Ala-Ala-Phe-Ala-EDANS
Specific activity: development and evaluation of a highly sensitive assay based on internally quenched fluorogenic peptide substrates comprising an edans (5-(2-aminoethylamino)-1-naphthalenesulfonic acid) group at the C-terminus and a dabsyl (4-(dimethylamino)azobenzene-4'-sulfonyl chloride) fluorophore at the N-terminus of the peptide chains, overview
Names used: elastase

Lutfullah, G.; Amin, F.; Khan, Z.; Azhar, N.; Azim, M.K.; Noor, S.; Shoukat, K. Homology modeling of hemagglutinin/protease [HA/P (vibriolysin)] from Vibrio cholerae: Sequence comparision, residue interactions and molecular mechanism (2008), Protein J., 27, 105-114.
Organisms: Pseudomonas aeruginosa
Protein: lasB (P14756)
Substrates and products: key catalytic residues and residues at the S1 and S'1 binding subsites, reaction mechanism, overview
Metals and ions: Zn2+ (PAE contains zinc, binding site structure, HEXXH is the putative signature of Zn-metalloproteases, overview)
Localisation: extracellular (the enzyme is secreted)
Subunits: comparison of the 3D structures of PAE and Vibrio cholerae zinc-containing and calcium-stabilized soluble hemagglutinin/protease, HA/P, i.e. vibriolysin, reveals a remarkable similarity having a conserved alpha + beta domain, modelling, overview
Names used: PAE is a metalloprotease of the M4 peptidase family; PAE; Pseudomonas aeruginosa elastase

Kida, Y.; Higashimoto, Y.; Inoue, H.; Shimizu, T.; Kuwano, K. A novel secreted protease from Pseudomonas aeruginosa activates NF-kappaB through protease-activated receptors (2008), Cell. Microbiol., 10, 1491-1504.
Organisms: Pseudomonas aeruginosa
Substrates and products: large exopeptidase LepA activates nuclear factor kappa-kB-driven promoter through human protease activated receptors PAR-1, -2 or -4 and cleaves the peptides corresponding to the tethered ligand region of human PAR-1, -2 and -4 at a specific site with exposure of their tethered ligands; PAR-1 peptide + H2O -> ? (cleavage at the R41-S42 site); PAR-2 peptide + H2O -> ? (cleavage at the R36-S37 site); PAR-4 peptide + H2O -> ? (cleavage at the R47-G48 site)
Localisation: extracellular
Subunits: x * 100000, SDS-PAGE
Molecular weight: 100000 Da (x * 100000, SDS-PAGE)
Names used: LepA

Cheng, M.; Takenaka, S.; Aoki, S.; Murakami, S.; Aoki, K. Purification and characterization of an eggshell membrane decomposing protease from Pseudomonas aeruginosa strain ME-4 (2009), J. Biosci. Bioeng., 107, 373-378.
Organisms: Pseudomonas aeruginosa, Pseudomonas aeruginosa ME-4
Substrates and products: Bovine serum albumin + H2O -> ? [Pseudomonas aeruginosa, Pseudomonas aeruginosa ME-4]; casein + H2O -> ? [Pseudomonas aeruginosa, Pseudomonas aeruginosa ME-4]; Collagen + H2O -> ? [Pseudomonas aeruginosa, Pseudomonas aeruginosa ME-4]; eggshell membrane + H2O -> Val-Leu-Pro-Pro + (X)-Val-Pro-Pro + Trp + ? [Pseudomonas aeruginosa]; elastin-orcin + H2O -> ? [Pseudomonas aeruginosa]; Gelatin + H2O -> ? [Pseudomonas aeruginosa]; enzyme prefers Ser at position P1, Lys at P2 and hydropobic amino acids at the P1' and P2' positions [Pseudomonas aeruginosa, Pseudomonas aeruginosa ME-4]; no substrate: N-succinyl-Ala-Ala-Ala-p-nitroanilide, N-succinyl-Ala-Pro-Ala-p-nitroanilide [Pseudomonas aeruginosa, Pseudomonas aeruginosa ME-4]; ovalbumin + H2O -> ? [Pseudomonas aeruginosa]
Inhibitors (-): EDTA (1 mM, 28% residual activity) [Pseudomonas aeruginosa]; o-phenanthroline (1 mM, 16% residual activity) [Pseudomonas aeruginosa]; phosphoramidon (1 mM, 10% residual activity) [Pseudomonas aeruginosa]
Specific activity: 6.4 µmol/min/mg (pH 8.0, 30°C) [Pseudomonas aeruginosa]
Localisation: extracellular [Pseudomonas aeruginosa]
Subunits: x * 33000, SDS-PAGE [Pseudomonas aeruginosa]
Molecular weight: 33000 Da (x * 33000, SDS-PAGE) [Pseudomonas aeruginosa]
pH optimum: 8 [Pseudomonas aeruginosa]
Temperature optimum: 50 °C [Pseudomonas aeruginosa]
pH stability: 6-9.5 [Pseudomonas aeruginosa]
Thermal stability: 30-60 °C [Pseudomonas aeruginosa]
Organic solvents: 2-propanol (25% v/v, 36% residual activity) [Pseudomonas aeruginosa]; Acetone (25% v/v, 31% residual activity) [Pseudomonas aeruginosa]; dimethyl sulfoxide (25% v/v, 11% residual activity) [Pseudomonas aeruginosa]; Ethanol (25% v/v, 24% residual activity) [Pseudomonas aeruginosa]

Mun, J.J.; Tam, C.; Kowbel, D.; Hawgood, S.; Barnett, M.J.; Evans, D.J.; Fleiszig, S.M. Clearance of Pseudomonas aeruginosa from a healthy ocular surface involves surfactant protein D and is compromised by bacterial elastase in a murine null-infection model (2009), Infect. Immun., 77, 2392-2398.
Organisms: Pseudomonas aeruginosa PAO1
Substrates and products: tear fluid surfactant protein D + H2O -> 35000 Da fragment of tear fluid surfactant protein D + ? (purified elastase degrades tear fluid surfactant protein D in vitro and in vivo)
Names used: elastase

Beaufort, N.; Corvazier, E.; Hervieu, A.; Choqueux, C.; Dussiot, M.; Louedec, L.; Cady, A.; de Bentzmann, S.; Michel, J.B.; Pidard, D. The thermolysin-like metalloproteinase and virulence factor LasB from pathogenic Pseudomonas aeruginosa induces anoikis of human vascular cells (2011), Cell. Microbiol., 13, 1149-1167.
Organisms: Pseudomonas aeruginosa
Natural substrates and products: Fibronectin + H2O -> (not stated); Vitronectin + H2O -> (not stated)
Substrates and products: Fibronectin + H2O -> (not stated); Vitronectin + H2O -> (not stated)
Metals and ions: metalloprotease
Function: malfunction the exosecretome of the LasB-deficient pseudomonal strain PAO1lasBDELTA has limited impact on human vascular cell adherence and viability; physiological function Pseudomonal LasB cleaves extracellular matrix proteins involved in adherence of vascular stromal cells in human host. LasB can induce vascular cell anoikis in human cells through simultaneous proteolysis of extracellular matrix components and cell receptors, suggesting the uPAR-vitronectin axis as a major target in this process. In heart valves of patients occurs extensive, LasB-dependent degradation of extracellular matrix-associated fibronectin and vitronectin, that preceeds cell de-adherence, whereas type I collagen shows limited degradation. Disruption of cell/ECM interactions resulting from uncontrolled pericellular proteolysis leads to detachment-induced cell apoptosis, anoikis, contributing to the morbid evolution of inflammatory vascular diseases, overview
Localisation: extracellular the enzyme is secreted
Names used: LasB
Organism: gene lasB

Ghorbel-Bellaaj, O.; Khaled, H.B.; Bayoudh, A.; Younes, I.; Hmidet, N.; Jellouli, K.; Nasri, M. Pseudomonas aeruginosa A2 elastase: Purification, characterization and biotechnological applications (2012), Int. J. Biol. Macromol., 50, 679-686.
Organisms: Pseudomonas aeruginosa, Pseudomonas aeruginosa A2
Protein: isolated from marine water in Sfax city, Tunisia, gene lasB [Pseudomonas aeruginosa, Pseudomonas aeruginosa A2]
Substrates and products: casein + H2O -> ? [Pseudomonas aeruginosa, Pseudomonas aeruginosa A2]
Metals and ions: metalloprotease, the enzynme contains the typical metalloendopeptidases consensus zinc-binding sequence HEXXH [Pseudomonas aeruginosa]
Activators (+): the pro-sequence, consisting of 174 amino acids, is cleaved by autoproteolytic processing in the periplasm to produce the active, mature elastase of 301 amino acids [Pseudomonas aeruginosa]
Inhibitors (-): 2-mercaptoethanol (18.8% inhibition at 5 mM) [Pseudomonas aeruginosa]; Ca2+ (10.6% inhibition at 5 mM) [Pseudomonas aeruginosa]; Cu2+ (complete inhibition at 5 mM) [Pseudomonas aeruginosa]; EDTA (57.7% inhibition at 2 mM, 68.5% inhibition at 5 mM) [Pseudomonas aeruginosa]; Hg2+ (complete inhibition at 5 mM) [Pseudomonas aeruginosa]; Mg2+ (16.4% inhibition at 5 mM) [Pseudomonas aeruginosa]; Mn2+ (81.9% inhibition at 5 mM) [Pseudomonas aeruginosa]; no inhibition by dithio-bis(nitrobenzoic acid) and phenylmethylsulfonyl fluoride, and by K+ and Na+ [Pseudomonas aeruginosa]; Zn2+ (complete inhibition at 5 mM) [Pseudomonas aeruginosa]
Specific activity: 81100 µmol/min/mg (purified enzyme, pH 8.0, 37°C) [Pseudomonas aeruginosa]
Function: evolution (the typical metalloendopeptidases consensus zinc-binding sequence HEXXH and the catalytic residues in the active site are conserved in the A2 elastase) [Pseudomonas aeruginosa]; the N-terminal signal peptide consists of 23 residues bordered with the signal peptidase recognition site Ala-Phe-Ala-Ala [Pseudomonas aeruginosa]
Localisation: extracellular (the enzyme is secreted) [Pseudomonas aeruginosa]
Post-translational modification: proteolytic modification (the pro-sequence, consisting of 174 amino acids, is cleaved by autoproteolytic processing in the periplasm to produce the active, mature elastase of 301 amino acids) [Pseudomonas aeruginosa]
Subunits: x * 34000, SDS-PAGE, x * 53610, pro-enzyme, sequence calculation, x * 33030, mature enzyme, sequence calculation [Pseudomonas aeruginosa]
Molecular weight: 33030 Da (x * 34000, SDS-PAGE, x * 53610, pro-enzyme, sequence calculation, x * 33030, mature enzyme, sequence calculation) [Pseudomonas aeruginosa]; 34000 Da (x * 34000, SDS-PAGE, x * 53610, pro-enzyme, sequence calculation, x * 33030, mature enzyme, sequence calculation) [Pseudomonas aeruginosa]; 53610 Da (x * 34000, SDS-PAGE, x * 53610, pro-enzyme, sequence calculation, x * 33030, mature enzyme, sequence calculation) [Pseudomonas aeruginosa]
pH optimum: 8 [Pseudomonas aeruginosa]
pH range: 5-10 (activity range, profile overview) [Pseudomonas aeruginosa]
Temperature optimum: 60 °C [Pseudomonas aeruginosa]
Temperature range: 30-80 °C (activity range, profile overview) [Pseudomonas aeruginosa]
pI: 5.88 (sequence calculation) [Pseudomonas aeruginosa]
pH stability: 5-11 (purified enzyme, 60 min, loss of 30% activity at pH 5.0 and of 50% at pH 11.0, completely stable at pH 6.0-10.0, profile overview) [Pseudomonas aeruginosa]
Thermal stability: 30-60 °C (purified enzyme, completely stable at 30°C and 40°C after 60 min, A2 protease retains about 80% and 60% of its initial activity after incubation for 60 min at 50°C and 60°C, respectively) [Pseudomonas aeruginosa]
Organic solvents: the enzyme is stable in the presence of organic solvents mainly diethyl ether and DMSO [Pseudomonas aeruginosa]
Cloning: gene lasB, DNA and amino acid sequence determination and analysis [Pseudomonas aeruginosa]
Purification: native enzyme 2.23fold to homogeneity by ultrafiltration, gel filtration, and anion exchange chromatography [Pseudomonas aeruginosa]
Application: biotechnology (A2 protease is usable for shrimp waste deproteinization in the process of chitin preparation, percent of protein removal after 3 h hydrolysis at 40°C with an enzyme/substrate ratio of 5 U/mg protein is about 75%. A2 proteolytic preparation also demonstrates powerful depilating capabilities of hair removal from bovine skin) [Pseudomonas aeruginosa]; industry (A2 protease is usable for shrimp waste deproteinization in the process of chitin preparation, percent of protein removal after 3 h hydrolysis at 40°C with an enzyme/substrate ratio of 5 U/mg protein is about 75%. A2 proteolytic preparation also demonstrates powerful depilating capabilities of hair removal from bovine skin) [Pseudomonas aeruginosa]
Names used: A2 elastase [Pseudomonas aeruginosa]

Andrejko, M.; Mizerska-Dudka, M. Elastase B of Pseudomonas aeruginosa stimulates the humoral immune response in the greater wax moth, Galleria mellonella (2011), J. Invertebr. Pathol., 107, 16-26.
Organisms: Pseudomonas aeruginosa
Protein: gene lasB
Substrates and products: elastin Congo red + H2O -> ?
Metals and ions: metalloprotease
Function: physiological function (elastase B of Pseudomonas aeruginosa stimulates the humoral immune response in larvae of the greater wax moth, Galleria mellonella. The insects exhibit increased antibacterial activity with appearance of antimicrobial peptides and a higher level of lysozyme in cell-free hemolymph)
Localisation: extracellular (the enzyme is secreted)
pH optimum: 8 (assay at)
Temperature optimum: 37 °C (assay at)
Purification: native extracellular enzyme from cell culture medium by ammonium sulfate fractionation, dialysis, anion exchange chromatography, and cation exchange chromatography
Names used: elastase B; LasB

Wei, G.; Tian, N.; Valery, A.; Zhong, Y.; Schuppan, D.; Helmerhorst, E. Identification of pseudolysin (lasB) as an aciduric gluten-degrading enzyme with high therapeutic potential for celiac disease (2015), Am. J. Gastroenterol., 110, 899-908.
Organisms: Acinetobacter junii, Acinetobacter junii FA10
Protein: gene lasB [Acinetobacter junii, Acinetobacter junii FA10]
Natural substrates and products: casein + H2O -> ? [Acinetobacter junii, Acinetobacter junii FA10]; Gliadin + H2O -> ? [Acinetobacter junii, Acinetobacter junii FA10]; gluten + H2O -> ? [Acinetobacter junii, Acinetobacter junii FA10]; pseudolysin eliminates epitopes recognized by the R5 antibody, while those detected by the G12 antibody remain intact, despite destruction of the nearby major T-cell epitope QPQLPY [Acinetobacter junii, Acinetobacter junii FA10]
Metals and ions: Zn2+ (a zinc metalloprotease) [Acinetobacter junii]
Function: evolution (pseudolysin is a metalloprotease belonging to the thermolysin (M4) family proteases) [Acinetobacter junii]
Localisation: extracellular [Acinetobacter junii]
Subunits: x * 33000, mature enzyme, SDS-PAGE [Acinetobacter junii]
Molecular weight: 33000 Da (x * 33000, mature enzyme, SDS-PAGE) [Acinetobacter junii]
pH range: 4-7 (no activity at pH 2.0, the enzyme can resist and be active at low pH values e.g. in the human stomach) [Acinetobacter junii]
Temperature optimum: 37 °C (assay at) [Acinetobacter junii]
Purification: native extracellular enzyme from culture supernatant by anion exchange chromatography and ultrafiltration [Acinetobacter junii]
Application: nutrition (pseudolysin is an enzyme cleaving gluten effectively at extremely low as well as near neutral pH values. The potential to degrade gluten during gastric transport opens possibilities for its application as a therapeutic agent for the treatment of celiac disease) [Acinetobacter junii]

Falciani, C.; Lozzi, L.; Scali, S.; Brunetti, J.; Bracci, L.; Pini, A. Site-specific pegylation of an antimicrobial peptide increases resistance to Pseudomonas aeruginosa elastase (2014), Amino Acids, 46, 1403-1407.
Organisms: Pseudomonas aeruginosa
Natural substrates and products: Elastin + H2O -> ?
Function: physiological function (the protease is a virulence factor that acts by destroying peptides of the native immune system)
Application: pharmacology (branched antimicrobial peptide M33 pegylation at the C-terminus of the three lysine-branching core with a Peg4 molecule and the resulting increase in stability to Pseudomonas aeruginosa elastase, peptide resistance to this protease is an important feature for M33-Peg activity against Pseudomonas aeruginosa)
Names used: elastase

Han, M.; Wang, X.; Ding, H.; Jin, M.; Yu, L.; Wang, J.; Yu, X. The role of N-glycosylation sites in the activity, stability, and expression of the recombinant elastase expressed by Pichia pastoris (2014), Enzyme Microb. Technol., 54, 32-37.
Organisms: Pseudomonas aeruginosa
Natural substrates and products: Elastin + H2O -> ?
Substrates and products: casein + H2O -> ?; non- and glycosylated isoforms of rPAE display similar kinetic parameters for hydrolyzing casein in aqueous medium, and when catalyzing bipeptide synthesis in 50% v/v DMSO, they exhibit identical substrate specificity and activity, and produce similar yields
Metals and ions: Ca2+ (a calcium ion is also required for enzyme activity, and stabilizes its tertiary structure. Contact with the calcium ion is made by the carboxyl groups of Asp136, Glu172, Glu175, and Asp183, the carbonyl group of Leu185, and one water molecule); Zn2+ (the enzyme is a metalloprotease that requires a zinc atom, bound to His140, His144, and Glu164, for its activity)
Specific activity: 2389 µmol/min/mg (recombinant glycosylated enzyme, pH 7.5, 60°C, substrate casein); 2401 µmol/min/mg (recombinant nonglycosylated enzyme, pH 7.5, 60°C, substrate casein)
Function: the enzyme is synthesized in the cytoplasm as a pre-proenzyme consisting of a 2.4-kDa signal peptid, an 18.1-kDa pro-peptide and the 33.1-kDa mature protein. The signal peptide is cleaved from the pre-proenzyme during translocation across the inner membrane, leaving a 51.2-kDa proenzyme (consisting of the pro-peptide and the mature protein). In the periplasm, the proenzymeis folded, guided by the pro-peptide, and a disulfide bond between Cys270 and Cys297 is formed. The pro-peptide is then removed by autoproteolysis, but remains non-covalently attached to mature pseudolysin. A second disulfide bond between Cys30 and Cys58 of the enzyme is then formed. The pro-peptide and mature enzyme are secreted from the cell together, where they dissociate, and the liberated pro-peptide is degraded by the active enzyme
Post-translational modification: glycoprotein (the recombinant elastase contains three potential N-glycosylation sites N43, N212, and N280 (Asn-Xaa-Ser/Thr consensus sequences), potential role of N-glycosylation in the activity and stability. Non- and glycosylated isoforms of rPAE display similar kinetic parameters for hydrolyzing casein in aqueous medium, and when catalyzing bipeptide synthesis in 50% v/v DMSO, they exhibit identical substrate specificity and activity, and produce similar yields. The N-linked oligosaccharides of Pichia pastoris-secreted glycoproteins are a high-mannose type (Man8GlcNAc2 or Man9GlcNAc2) with molecular weights close to 2 kDa); proteolytic modification (the enzyme is synthesized in the cytoplasm as a pre-proenzyme consisting of a 2.4-kDa signal peptid, an 18.1-kDa pro-peptide and the 33.1-kDa mature protein. The signal peptide is cleaved from the pre-proenzyme during translocation across the inner membrane, leaving a 51.2-kDa proenzyme (consisting of the pro-peptide and the mature protein). In the periplasm, the proenzymeis folded, guided by the pro-peptide, and a disulfide bond between Cys270 and Cys297 is formed. The pro-peptide is then removed by autoproteolysis, but remains non-covalently attached to mature pseudolysin. A second disulfide bond between Cys30 and Cys58 of the enzyme is then formed. The pro-peptide and mature enzyme are secreted from the cell together, where they dissociate, and the liberated pro-peptide is degraded by the active enzyme)
Variants: mutation of any potential N-glycosylation site was detrimental to its expression in Pichia pastoris with 23.9% decrease in expression of the N43Q mutant, 63.6% of the N212Q mutant, and 63.7% of the N280Q mutant compared with the wild type; N212Q (site-directed mutagenesis, the mutant enzyme shows similar activity and slightly decreased thermostability compared to the wild-type enzyme); N212Q/N280Q (site-directed mutagenesis, 90.6% decreased activity compared to the wild-type enzyme); N280Q (site-directed mutagenesis, the mutant enzyme shows similar activity and slightly decreased thermostability compared to the wild-type enzyme); N43Q (site-directed mutagenesis, the mutant enzyme shows similar activity and slightly decreased thermostability compared to the wild-type enzyme); N43Q/N212Q (site-directed mutagenesis, 68.7% decreased activity compared to the wild-type enzyme); N43Q/N212Q/N280Q (site-directed mutagenesis, 90.6% decreased activity compared to the wild-type enzyme); N43Q/N280Q (site-directed mutagenesis, 73.6% decreased activity compared to the wild-type enzyme)
pH optimum: 8
Temperature optimum: 60 °C
pI: 5.9
pH stability: 6-9.5 (stable at, recombinant enzyme)
Thermal stability: 60 °C (stable up to, recombinant enzyme); 70 °C (half-lives of the glycosylated and non-glycosylated forms of recombinant enzyme are 32.2 and 23.1 min, respectively)
Stability: the first and second disulfide bonds are essential for the stability and activity of the enzyme, respectively
Organic solvents: chloroform (pH 7.0, 30°C, 4 days, 95.6% activity remaining for the nonglycosylated recombinant enzyme, 91.5% for the glycosylated recombinant enzyme); DMSO (pH 7.0, 30°C, 4 days, 95.1% activity remaining for the nonglycosylated recombinant enzyme, 83.2% for the glycosylated recombinant enzyme); Ethanol (pH 7.0, 30°C, 4 days, 71.5% activity remaining for the nonglycosylated recombinant enzyme, 62.1% for the glycosylated recombinant enzyme); isopropanol (pH 7.0, 30°C, 4 days, 39.2% activity remaining for the nonglycosylated recombinant enzyme, 17.5% for the glycosylated recombinant enzyme); Methanol (pH 7.0, 30°C, 4 days, 102% activity remaining for the nonglycosylated recombinant enzyme, 96.5% for the glycosylated recombinant enzyme); n-Butanol (pH 7.0, 30°C, 4 days, 89.5% activity remaining for the nonglycosylated recombinant enzyme, 78.5% for the glycosylated recombinant enzyme)
Cloning: recombinant enzyme expression in Pichia pastoris with heterogeneous N-glycosylation, expression of enzyme glycosylation site mutants
Application: synthesis (the Pseudomonas aeruginosa elastase, produced by Pichia pastoris, is a promising biocatalyst for peptide synthesis in organic solvents)
Names used: elastase; PAE

Wildeboer, D.; Hill, K.E.; Jeganathan, F.; Williams, D.W.; Riddell, A.D.; Price, P.E.; Thomas, D.W.; Stephens, P.; Abuknesha, R.A.; Price, R.G. Specific protease activity indicates the degree of Pseudomonas aeruginosa infection in chronic infected wounds (2012), Eur. J. Clin. Microbiol. Infect. Dis., 31, 2183-2189.
Organisms: Pseudomonas aeruginosa
Substrates and products: AAF-7-amido-4-methylcoumarin + H2O -> AAF + 7-amino-4-methylcoumarin; Ac-DEVD-7-amido-4-methylcoumarin + H2O -> Ac-DEVD + 7-amino-4-methylcoumarin; Boc-GKR-7-amido-4-methylcoumarin + H2O -> Boc-GKR + 7-amino-4-methylcoumarin; Boc-QAR-7-amido-4-methylcoumarin + H2O -> Boc-QAR + 7-amino-4-methylcoumarin; Boc-VLK-7-amido-4-methylcoumarin + H2O -> Boc-VLK + 7-amino-4-methylcoumarin; Boc-VPR-7-amido-4-methylcoumarin + H2O -> Boc-VPR + 7-amino-4-methylcoumarin; methyl-O-Suc-AAPV-7-amido-4-methylcoumarin + H2O -> methyl-O-Suc-AAPV + 7-amino-4-methylcoumarin; PFR-7-amido-4-methylcoumarin + H2O -> PFR + 7-amino-4-methylcoumarin; Suc-AAF-7-amido-4-methylcoumarin + H2O -> Suc-AAF + 7-amino-4-methylcoumarin; Suc-AFK-7-amido-4-methylcoumarin + H2O -> Suc-AFK + 7-amino-4-methylcoumarin; Suc-GPLGP-7-amido-4-methylcoumarin + H2O -> Suc-GPLGP + 7-amino-4-methylcoumarin; Suc-IIW-7-amido-4-methylcoumarin + H2O -> Suc-IIW + 7-amino-4-methylcoumarin; Suc-LLVY-7-amido-4-methylcoumarin + H2O -> Suc-LLVY + 7-amino-4-methylcoumarin; Z-AAN-7-amido-4-methylcoumarin + H2O -> Z-AAN + 7-amino-4-methylcoumarin; Z-GAH-7-amido-4-methylcoumarin + H2O -> Z-GAH + 7-amino-4-methylcoumarin; Z-GAM-7-amido-4-methylcoumarin + H2O -> Z-GAM + 7-amino-4-methylcoumarin; Z-GGL-7-amido-4-methylcoumarin + H2O -> Z-GGL + 7-amino-4-methylcoumarin; Z-GGR-7-amido-4-methylcoumarin + H2O -> Z-GGR + 7-amino-4-methylcoumarin; Z-LLE-7-amido-4-methylcoumarin + H2O -> Z-LLE + 7-amino-4-methylcoumarin; Z-RLRGG-7-amido-4-methylcoumarin + H2O -> Z-RLRGG + 7-amino-4-methylcoumarin
Specific activity: chronic wound fluid samples from infected human subjects, pH 7.3
Application: diagnostics (specific protease activity of the enzyme as indicator for the degree of Pseudomonas aeruginosa infection in chronic infected wounds)